(2E,9Z)-eicosadienoyl-CoA + H2O = (3S)-hydroxy-(9Z)-eicosenoyl-CoA
Rhea reaction RHEA:83359

Left side:
- (2E,9Z)-eicosadienoyl-CoA [(2E,9Z)-icosadi-2,9-enoyl-CoA(4−)]: CHEBI:232892; formula C41H66N7O17P3S, charge -4; SMILES CCCCCCCCCC/C=C\CCCCC/C=C/C(=O)SCCNC(=O)CCNC(=O)[C@H](O)C(C)(C)COP(=O)([O-])OP(=O)([O-])OC[C@H]1O[C@@H](n2cnc3c(N)ncnc32)[C@H](O)[C@@H]1OP(=O)([O-])[O-]
- H2O [water]: CHEBI:15377; formula H2O, charge 0; SMILES O
Right side:
- (3S)-hydroxy-(9Z)-eicosenoyl-CoA [(3S,9Z)-hydroxyicos-9-enoyl-CoA(4−)]: CHEBI:232893; formula C41H68N7O18P3S, charge -4; SMILES CCCCCCCCCC/C=C\CCCCC[C@H](O)CC(=O)SCCNC(=O)CCNC(=O)[C@H](O)C(C)(C)COP(=O)([O-])OP(=O)([O-])OC[C@H]1O[C@@H](n2cnc3c(N)ncnc32)[C@H](O)[C@@H]1OP(=O)([O-])[O-]
Reaction SMILES (left to right): CCCCCCCCCC/C=C\CCCCC/C=C/C(=O)SCCNC(=O)CCNC(=O)[C@H](O)C(C)(C)COP(=O)([O-])OP(=O)([O-])OC[C@H]1O[C@@H](N2C=NC3=C2N=CN=C3N)[C@H](O)[C@@H]1OP(=O)([O-])[O-].[H]O[H]>>CCCCCCCCCC/C=C\CCCCC[C@H](O)CC(=O)SCCNC(=O)CCNC(=O)[C@H](O)C(C)(C)COP(=O)([O-])OP(=O)([O-])OC[C@H]1O[C@@H](N2C=NC3=C2N=CN=C3N)[C@H](O)[C@@H]1OP(=O)([O-])[O-]
Status: preliminary, chemically balanced.
Gene Ontology function: GO:0018812 3-hydroxyacyl-CoA dehydratase activity
Comment: Inferred from experimental evidence in parent RHEA:78915.
Specific form of: a long-chain (3S)-3-hydroxy fatty acyl-CoA = a long-chain (2E)-enoyl-CoA + H2O (RHEA:78915)

Enzymes curated in Swiss-Prot (4 proteins, 4 organisms):
- Homo sapiens (Human): HADHA, Trifunctional enzyme subunit alpha, mitochondrial (P40939; physiological direction left-to-right; curator inference; PMID:1550553, PMID:38372965, PMID:8135828, PMID:8163672)
- Mus musculus (Mouse): Hadha, Trifunctional enzyme subunit alpha, mitochondrial (Q8BMS1; physiological direction left-to-right; by similarity)
- Rattus norvegicus (Rat): Hadha, Trifunctional enzyme subunit alpha, mitochondrial (Q64428; physiological direction left-to-right; by similarity)
- Sus scrofa (Pig): HADHA, Trifunctional enzyme subunit alpha, mitochondrial (Q29554; physiological direction left-to-right; by similarity)

Literature: PMID:26474213
